# Chek2

Organism: Mus musculus
Source: iPTMnet
Note: the organism is that of the substrates

Substrates (phosphorylation sites) (1):
- Brca1 (breast cancer 1, early onset): S971 (RLIMS-P); PMID 15485917
